Category: Mitochondrial transcription initiation complex subunits
Organism: Homo sapiens
Source: HGNC, mainclass

Members (3):
- POLRMT, TFAM, TFB2M